T-cell suppression and immune checkpoint blockage in tumor and organ rejection
Programmed Cell Death 1 (PD-1) Inhibitors in Renal Transplant Patients with Advanced Cancer: A Double-Edged Sword?. Hung-Chih Lai, et al. Int J Mol Sci. 2019 May;20(9):2194. PMC6540260, Figure 1

The role of T-cell suppression and immune checkpoint blockage in tumor and organ rejection. Activation of a T cell via 3-signal pathway by an antigen presenting cell (APC) is illustrated. The donor cells are rejected when the T cells are activated. Therefore, the immunosuppressants, which inhibit CD3 (Anti-CD3 mAB), calcineurin (Cyclosporine or Tacrolimus), CD80/86 (CTLA4-Ig), IL-2 signaling (Anti-CD25 mAB), JAK3 (JAK3 inhibitor), mammalian target of rapamycin (mTOR) (Sirolimus or Everolimus), and those interfere with the proliferative phase in the cell cycle (MPA, mycophenolate mofetil (MMF), azathioprine, and Fk778; not illustrated) are the key to successful post-transplantation outcomes. On the other hand, the employment of immune checkpoint inhibitors in transplant patients with cancer may increase the tumor killing while giving the chance for graft rejection. Therefore, fine-tuning the immunosuppressants and immune checkpoint inhibitors in transplanted patients with cancer is vital in achieving graft tolerance while treating cancer. APC, antigen presenting cell; CTLA4, cytotoxic T-lymphocyte-associated protein 4; IL-2, interleukin-2; IL-15, interleukin-15; JAK3, Janus kinase 3; PI3K, phosphoinositide 3-kinase; TCR, T-cell receptor; MHC I, major histocompatibility complex; mTOR, mammalian target of rapamycin; PD1, programmed cell death 1; PDL 1/2, programmed death-ligand 1/3.

Possible Homo sapiens genes, matched automatically to the figure's text: APC, CD80, CD86, CD28, MTOR, JAK3
